MNXR166548: respiratory dimethylsulfoxide reductase

Reaction: a menaquinone + dimethyl sulfide + H2O = a menaquinol + dimethyl sulfoxide
Not balanced or not checked.
EC numbers: 1.8.5.3 (respiratory dimethylsulfoxide reductase)

The same reaction in each source database:
- Rhea 28494: dimethyl sulfide + a menaquinone + H2O = dimethyl sulfoxide + a menaquinol
